Relations of Homo sapiens KIAA0319 in Comparative Toxicogenomics Database, through Pathway Commons
This database curates links between chemicals and genes. Its gene-to-gene pairs are inferred by rule, often only because both genes are linked to the same chemical, so the cited papers may not show a direct effect.

KIAA0319 has its expression controlled by NOG [PMID 27188386]; TGFB1 [PMID 30165855].
KIAA0319 is affected by 17beta-estradiol [PMID 30165855]; Aflatoxin B2 alpha [PMID 30157460]; Lasiocarpine [PMID 32234424]; S-(1,2-dichlorovinyl)-L-cysteine [PMID 35811015]; aflatoxin B1 [PMID 30157460]; aldehyde [PMID 25014914]; benzo[a]pyrene [PMID 30157460]; benzo[e]pyrene [PMID 30157460]; butanal [PMID 26079696]; cisplatin [PMID 27392435]; dorsomorphin [PMID 27188386]; formaldehyde [PMID 28937961]; lead(0) [PMID 28903495]; lipopolysaccharide [PMID 35811015]; methapyrilene [PMID 30157460]; pentanal [PMID 26079696]; pesticide [PMID 30248838]; phenylmercury acetate [PMID 26272509, 27188386]; propanal [PMID 26079696]; sulforaphane [PMID 31838189]; sunitinib [PMID 31533062]; triclosan [PMID 30510588]; troglitazone [PMID 19140230]; valproic acid [PMID 28001369].